RNA Polymerase I Promoter Opening
Signed pathway graph from Reactome. Organism: Homo sapiens.

- ATP activates or gives rise to (+) Phosphorylated UBF-1:rDNA promoter
- UBF-1:rDNA Promoter is a complex of Nucleosome (Deacetylated), Methylcytosine: MBD2 Complex, UBTF
- UBF-1:rDNA Promoter activates or gives rise to (+) Phosphorylated UBF-1:rDNA promoter
- phospho-ERK-1 dimer activates or gives rise to (+) Phosphorylated UBF-1:rDNA promoter

Genes (2): MBD2, UBTF